Lymphocyte-specific protein tyrosine kinase (gene LCK, UniProt Q3ZCM0, BMDBP01175)

Organism: Bos taurus
Type: enzyme
General function: Involved in ATP binding

Associated metabolites:
ADP